A compound

[Properties]
* Formula: C19H18N2O4
* Exact mass: 338.1267
* Mol weight: 338.36

The compound described above: Alamarine
KEGG compound C09326

[Cross-references]
* CAS: 77156-18-4
* PubChem: 11517
* KNApSAcK: C00001794
* NIKKAJI: J2.769.207I
